ISYNA1 (Homo sapiens): relations recorded in Recon X
These relations were computed from reaction records, so a cited paper may support only one of the underlying steps.

ISYNA1 catalyses a step that follows the step catalysed by ACO1 [PMID 7061426, 7150652, 8717435, 12941308, 16906315]; ACO2 [PMID 7061426, 7150652, 8717435, 12941308, 16906315]; ACSL1 [PMID 7061426, 7150652, 8717435, 12941308, 16906315]; ACSL3 [PMID 7061426, 7150652, 8717435, 12941308, 16906315]; ACSL4 [PMID 7061426, 7150652, 8717435, 12941308, 16906315]; ACSL5 [PMID 7061426, 7150652, 8717435, 12941308, 16906315]; G6PD [PMID 12941308]; GPI [PMID 2241164, 8530082, 12941308, 19064002]; HK1 [PMID 1637300, 12941308, 15024000]; HK2 [PMID 2177945, 12941308, 15024000, 21177945]; HK3 [PMID 12941308, 15024000, 21072205]; HKDC1 [PMID 12941308, 15024000]; PGM1 [PMID 2533352, 4829444, 12941308, 15024000]; PGM2 [PMID 2533352, 4829444, 12941308, 15024000]; SLC27A2 [PMID 7061426, 7150652, 8717435, 12941308, 16906315].
ISYNA1 catalyses a step that precedes the step catalysed by IMPA1 [PMID 1377913, 2906139, 9322233, 12941308, 15024000, 17068342]; IMPA2 [PMID 1377913, 2906139, 9322233, 12941308, 15024000, 17068342].
ISYNA1 controls consumption of D-glucopyranose 6-phosphate(2-) [PMID 12941308].
ISYNA1 controls production of 1D-myo-inositol 1-phosphate(2-) [PMID 12941308].